Vmn1r41 (MGI:MGI:2148520)
GO-CAM causal activity model. Organism: Mus musculus.

Annotated activities:
- Vmn1r41 acts causally upstream of or within sensory perception of chemical stimulus [PMID 11116090]
- Vmn1r41 has signaling receptor activity [PMID 11116090]